Pathway: (R)-pantothenate biosynthesis
Organism: Microcystis aeruginosa (strain NIES-843 / IAM M-2473)

Class: Cofactor biosynthesis

Sub-pathway: beta-alanine from L-aspartate
Step 1 of 1: Aspartate 1-decarboxylase, gene panD (MAE_37200), UniProt B0JNW2, EC 4.1.1.11
  L-aspartate + H(+) = beta-alanine + CO2 [RHEA:19497]
  Cofactors: pyruvate
  Location: Cytoplasm
  Function: Catalyzes the pyruvoyl-dependent decarboxylation of aspartate to produce beta-alanine.
  Evidence for the pathway: by sequence model
